Malonyl-CoA biosynthesis in Caulobacter vibrioides (strain ATCC 19089 / CIP 103742 / CB 15) (Caulobacter crescentus)

Class: Lipid metabolism

Sub-pathway: malonyl-CoA from acetyl-CoA
Step 1 of 1: Acetyl-coenzyme A carboxylase carboxyl transferase subunit alpha, gene accA (CC_2995), UniProt Q9A448, EC 2.1.3.15
  N(6)-carboxybiotinyl-L-lysyl-[protein] + acetyl-CoA = N(6)-biotinyl-L-lysyl-[protein] + malonyl-CoA [RHEA:54728]
  Location: Cytoplasm
  Evidence for the pathway: by sequence model
Step 1 of 1: Acetyl-coenzyme A carboxylase carboxyl transferase subunit beta, gene accD (CC_3542), UniProt Q9A2L5, EC 2.1.3.15
  N(6)-carboxybiotinyl-L-lysyl-[protein] + acetyl-CoA = N(6)-biotinyl-L-lysyl-[protein] + malonyl-CoA [RHEA:54728]
  Location: Cytoplasm
  Evidence for the pathway: by sequence model
